iEcolC_1368: purine metabolism
Organism: Escherichia coli ATCC 8739
1 reaction and 1 gene.

1. Deoxyadenylate kinase (DADK_copy2), EC 2.7.4.11, 2.7.4.13, 2.7.4.3
   ATP + DAMP <=> ADP + DADP  (cytosol)
   Genes: EcolC_3142
   Rhea 23100, 23103; KEGG R01547; MetaNetX MNXR96117